2-Hydroxy-4-(2-oxo-1,3-dihydro-2H-inden-1-ylidene)but-2-enoic acid
KEGG compound C07725

[Properties]
  Formula: C13H10O4
  Exact mass: 230.0579
  Mol weight: 230.22

[Reactions]
  1,2-Dihydroxyfluorene + Oxygen <=> 2-Hydroxy-4-(2-oxo-1,3-dihydro-2H-inden-1-ylidene)but-2-enoic acid (R05412, EC 1.13.11.-)
  2-Hydroxy-4-(2-oxo-1,3-dihydro-2H-inden-1-ylidene)but-2-enoic acid + H2O <=> 1-Formyl-2-indanone + Pyruvate (R05544)

[Pathways]
  Polycyclic aromatic hydrocarbon degradation (map00624)
  Microbial metabolism in diverse environments (map01120)

[Cross-references]
  PubChem: 9927
  ChEBI: 1127
  J-GLOBAL: J2.765.243C
